A drug group

The drug group described above: Butetamate
KEGG drug group DG02930

## Members
- D07597  Butetamate (INN)
- D07502  Butetamate citrate
